Complex: PARP1-SMAD3 complex
Species: Homo sapiens
Database: CORUM
Description: Smad3/PARP-1 complexes occurred even in the absence of TGFbeta stimulation, but the incidence of complexes was higher after TGFbeta stimulation for 0.5 h and lower after 1.5 h stimulation. Smads interact and activate auto-ADP-ribosylation of both PARP-1 and PARP-2. PARP-2, similar to PARP-1, negatively regulates specific TGFbeta target genes (fibronectin, Smad7) and Smad transcriptional responses.
Functions: nucleus; regulation of DNA-templated transcription; regulation of gene expression; regulation of cell population proliferation; protein poly-ADP-ribosylation; response to transforming growth factor beta
Cell line: HaCaT cells
Purification: coimmunoprecipitation; proximity ligation assay
Reference: PMID 25133494

Subunits (2):
- PARP1 (poly(ADP-ribose) polymerase 1): Poly [ADP-ribose] polymerase 1
- SMAD3 (SMAD family member 3): Mothers against decapentaplegic homolog 3
